Profile of sarilumab and its potential in the treatment of rheumatoid arthritis
Profile of sarilumab and its potential in the treatment of rheumatoid arthritis. Maria Gabriella Raimondo, et al. Drug Des Devel Ther. 2017;11:1593-1603. PMC5447699, Figure 1

IL-6 receptor trans and cis-signaling pathway and its blockade by sarilumab.Abbreviations: gp130, glycoprotein 130; IL-6, interleukin-6; JAK, Janus family tyrosine kinase; mIL-6R, membrane-bound interleukin-6 receptor; SAR, sarilumab; sIL-6R, soluble interleukin-6 receptor; STAT, signal transducer and activator of transcription; SOCS-3, suppressor of cytokine signaling 3; P, phosphoryl group.

Automatic matches of the figure's words to Mus musculus gene names (unchecked): sar, Stat3, Socs3
